CPD-19337 (cpd36677) in ModelSEED biochemistry

formula C161H285N14O79P8R, charge -2; SMILES *O[C@@H]1[C@H](O)[C@@H](NC(C)=O)[C@@H](O[C@H]2[C@@H](O)[C@@H](COP(=O)([O-])OCC[N+](C)(C)C)O[C@@H](OC[C@H](O)[C@H](O)[C@@H](COP(=O)([O-])OC[C@H]3O[C@@H](O[C@H]4[C@@H]([NH3+])[C@@H](C)O[C@H](O[C@@H]5[C@H](O)[C@@H](NC(C)=O)[C@@H](O[C@H]6[C@@H](O)[C@@H](COP(=O)([O-])OCC[N+](C)(C)C)O[C@@H](OC[C@H](O)[C@H](O)[C@@H](COP(=O)([O-])OC[C@H]7O[C@@H](O[C@H]8[C@@H]([NH3+])[C@@H](C)O[C@@H](OP(=O)([O-])OP(=O)([O-])OC/C=C(/C)CC/C=C(/C)CC/C=C(/C)CC/C=C(/C)CC/C=C(/C)CC/C=C(/C)CC/C=C(/C)CC/C=C(/C)CC/C=C(\C)CC/C=C(\C)CCC=C(C)C)[C@@H]8NC(C)=O)[C@H](O)[C@@H](O)[C@@H]7O)O[C@H]7O[C@H](CO)[C@H](O)[C@H](O)[C@H]7NC(C)=O)[C@@H]6NC(C)=O)O[C@@H]5COP(=O)([O-])OCC[N+](C)(C)C)[C@@H]4NC(C)=O)[C@H](O)[C@@H](O)[C@@H]3O)O[C@H]3O[C@H](CO)[C@H](O)[C@H](O)[C@H]3NC(C)=O)[C@@H]2NC(C)=O)O[C@@H]1COP(=O)([O-])OCC[N+](C)(C)C

Synonyms: [(Chol-P-GalNAc)-(Chol-P-GalNAc)-(GalNAc-Rib-ol)-P-Glc-AATGal]n-PP-undecaprenol; {[6-O-(choline-phospho)-N-acetyl-alpha-D-galactosaminyl]-(1->3)-[6-O-(choline-phospho)-N-acetyl-beta-D-galactosaminyl]-[6-O-(2-O-N-acetyl-galactosaminyl-phosphoribitol)]-beta-D-glucosyl-(1->3)-2-acetamido-4-amino-2,4,6-trideoxy-beta-D-galactosyl}n-diphospho-ditrans,octacis-undecaprenol

MetaCyc CPD-19337

Formed in:
- UDP-GalNAc + CPD-19329 <=> UDP + H+ + CPD-19337 (rxn42071)
- CPD-19337 [inside] <=> CPD-19337 [outside] (rxn42269)
Consumed in:
- 1-Phosphatidyl-2-O-D-Ala-Glycerol + CPD-19337 <=> L-1-PHOSPHATIDYL-GLYCEROL + CPD-19330 (rxn45718)